Pathway figure: Enrichment of the Hippo signaling pathway in CCA
Paper: Identification of Prognostic Markers in Cholangiocarcinoma Using Altered DNA Methylation and Gene Expression Profiles. Nitish Kumar Mishra, et al. Front Genet. 2020;11:522125. PMC7606733, F5
Automatic matches of the figure's words to Homo sapiens gene names (unchecked): PATJ, AMOT, SCRIB, RASSF6, AREG, AFP, ITGB2, SMAD7, ID1, ID2, AXIN2, CTNNB1, MYC, APC

Caption: Enrichment of the Hippo signaling pathway in CCA. Upregulated/downregulated genes in the Hippo signaling pathway, color gradient shows the log2 fold change in tumor vs. normal analysis.
